Relations of Homo sapiens C1QTNF7 in Comparative Toxicogenomics Database, through Pathway Commons

C1QTNF7 is affected by 17beta-estradiol [PMID 20660070]; 4,4'-sulfonyldiphenol [PMID 31601247]; Arsenic [PMID 25304211]; Arsenic Trioxide [PMID 26705709]; MeIQx [PMID 20816883]; aflatoxin B1 [PMID 27153756]; benzo[a]pyrene [PMID 27901495]; bis(2-ethylhexyl) phthalate [PMID 31163220]; bisphenol A [PMID 31601247]; cyclosporin A [PMID 27989131]; folic acid [PMID 21867686]; fulvestrant [PMID 31601247]; nickel atom [PMID 25583101]; progesterone [PMID 20660070]; valproic acid [PMID 23179753, 35594946].